(2'S)-Deoxymyxol 2'-alpha-L-fucoside <=> (3R,2'S)-Myxol 2'-alpha-L-fucoside
KEGG reaction R07556

## Equation
(2'S)-Deoxymyxol 2'-alpha-L-fucoside <=> (3R,2'S)-Myxol 2'-alpha-L-fucoside

## Compounds
  (2'S)-Deoxymyxol 2'-alpha-L-fucoside (C15940, C46H66O6)
  (3R,2'S)-Myxol 2'-alpha-L-fucoside (C15941, C46H66O7)

## Substrate-product pairs
  (2'S)-Deoxymyxol 2'-alpha-L-fucoside / (3R,2'S)-Myxol 2'-alpha-L-fucoside (RC00478)

## Pathways
  Carotenoid biosynthesis (map00906)
  Biosynthesis of secondary metabolites (map01110)

## Enzymes
  (EC 1.14.13.-)

## Orthologs
  beta-carotene hydroxylase (crtR, K02294)

## Comment
  beta-carotene hydroxylase(crtR)
